plastocyanin (DRT112, UniProt P42699)

Organism: Arabidopsis thaliana

Reactions it takes part in
plastocyanin => Electron; catalysed by Photosystem I
4 plastocyanin + 4 Electron => 4 plastocyanin; catalysed by cytochrome b6-f complex
4 plastocyanin => 4 plastocyanin + 4 Electron; catalysed by Photosystem I

Function
Plastocyanin shuttles electrons between the cytochrome b6-f complex and P700 in photosystem I. The plastocyanin encoded by DRT112 is the major form in Arabidopsis (PETE1 is the minor form). It requires copper ion as a cofactor.